Compound: 2-Hydroxy-2H-benzo[h]chromene-2-carboxylate
KEGG compound C11425

## Properties
- Formula: C14H10O4
- Exact mass: 242.0579
- Mol weight: 242.23

## Reactions
- 2-Hydroxy-2H-benzo[h]chromene-2-carboxylate <=> cis-4-(1'-Hydroxynaphth-2'-yl)-2-oxobut-3-enoate (R05642, EC 5.1.2.-)
- Phenanthrene-3,4-diol + Oxygen <=> 2-Hydroxy-2H-benzo[h]chromene-2-carboxylate (R05650, EC 1.13.11.-)

## Pathways
- Polycyclic aromatic hydrocarbon degradation (map00624)
- Metabolic pathways (map01100)
- Microbial metabolism in diverse environments (map01120)
- Degradation of aromatic compounds (map01220)

## Cross-references
- PubChem: 13597
- ChEBI: 28953
- J-GLOBAL: J2.774.373K
